MNXR184314: reaction in the MetaNetX namespace

Reaction: monosaccharide + 20-Glc-Protopanaxadiol-ginsenosides = 20-Gly-Glc-Protopanaxadiol-ginsenosides + H2O
Not balanced or not checked.
Compounds:
- monosaccharide (MNXM19454; chebi:35381)
- 20-Glc-Protopanaxadiol-ginsenosides (MNXM744275; seedM:cpd36656), C36H61O8*, charge 0, SMILES [*]O[C@H]1CC[C@]2(C)[C@H]3C[C@@H](O)[C@@H]4[C@@H](C(C)(CCC=C(C)C)O[C@@H]5O[C@H](CO)[C@@H](O)[C@H](O)[C@H]5O)CC[C@@]4(C)[C@]3(C)CC[C@H]2C1(C)C
- 20-Gly-Glc-Protopanaxadiol-ginsenosides (MNXM744332; seedM:cpd36983), C36H60O8*2, charge 0, SMILES [*]OC[C@H]1O[C@@H](OC(C)(CCC=C(C)C)[C@H]2CC[C@]3(C)[C@@H]2[C@H](O)C[C@@H]2[C@@]4(C)CC[C@H](O[*])C(C)(C)[C@@H]4CC[C@]23C)[C@H](O)[C@@H](O)[C@@H]1O
- H2O (WATER; mnx:WATER), H2O, charge 0, SMILES [H]O[H]

The same reaction in each source database:
- ModelSEED rxn41920: H2O + 20-Gly-Glc-Protopanaxadiol-ginsenosides = Monosaccharides + 20-Glc-Protopanaxadiol-ginsenosides
